L-aspartate Degradation

ModelSEED biochemistry holds 2 reactions in this class.

Broader classes: L-glutamate Degradation; ; ; Proteinogenic Amino Acid Degradation; Amino Acid Degradation; Generation of Precursor Metabolite and Energy; Degradation/Utilization/Assimilation

Pathways whose reactions all fall in this class (2):
- L-aspartate biosynthesis (1 reactions)
- L-aspartate degradation I (1 reactions)
Reactions placed directly in the class:
(S)-malate:NAD+ oxidoreductase (rxn00248): NAD + L-Malate <=> NADH + Oxaloacetate + H+. EC 1.1.1.299, 1.1.1.37; dG'0 5.6 +/- 1.1 kcal/mol (openTECR)